Glycine biosynthesis in Buchnera aphidicola subsp. Acyrthosiphon pisum (strain 5A)

Class: Amino-acid biosynthesis

Sub-pathway: glycine from L-serine
Step 1 of 1: Serine hydroxymethyltransferase, gene glyA (BUAP5A_284), UniProt B8D981, EC 2.1.2.1
  (6R)-5,10-methylene-5,6,7,8-tetrahydrofolate + glycine + H2O = (6S)-5,6,7,8-tetrahydrofolate + L-serine [RHEA:15481]
  Cofactors: pyridoxal 5'-phosphate
  Location: Cytoplasm
  Function: Catalyzes the reversible interconversion of serine and glycine with tetrahydrofolate (THF) serving as the one-carbon carrier. This reaction serves as the major source of one-carbon groups required for the biosynthesis of purines, thymidylate, methionine, and other important biomolecules. Also exhibits THF-independent aldolase activity toward beta-hydroxyamino acids, producing glycine and aldehydes, via a retro-aldol mechanism.
  Evidence for the pathway: by sequence model
